Cross-Communication of Cuproptosis and Regulated Cell Death in Human Pathophysiology
The Cross-Communication of Cuproptosis and Regulated Cell Death in Human Pathophysiology. Kuan-Hao Tsui, et al. Int J Biol Sci. 2024;20(1):218-230. PMC10750287, F5

Molecular mechanisms of ferroptosis triggered by excess Cu. The transport of excess Cu into cells induces mitochondrial stress and activates the SLC7A11 signaling pathway, leading to ferroptosis. This process is triggered by the inhibition of systemic Xc- or GPX4 activity, ultimately resulting in cell death. The peroxidation of PUFA is believed to be a significant contributor to lipid ROS production during ferroptosis. Additionally, excess Cu-iron is essential for the execution of ferroptosis. It promotes the degradation of ATP7A11, leading to Cu retention in cells, ROS accumulation, and GPX4 activation. The latter is a key regulator of iron death that inhibits lipid ROS production by catalyzing the reduction of lipid hydroperoxides.

Candidate Homo sapiens genes, from OCR of the figure and alias matching: GPX4, POR
